coiled-coil domain-containing protein 55
KEGG ortholog K13206
Symbol: CCDC55

Diseases:
  Neurodevelopmental disorder with structural brain abnormalities (H02470)

Functional classification:
  KEGG Orthology (KO) > Brite Hierarchies > Protein families: genetic information processing > Spliceosome
  Spliceosome > Other splicing related proteins > Spliceosome associated proteins (SAPs) > Other SAPs

Genes in model organisms:
  Homo sapiens (human): NSRP1
  Mus musculus (house mouse): Nsrp1
  Drosophila melanogaster (fruit fly): CG15747
  Caenorhabditis elegans (nematode): ccdc-55
  Arabidopsis thaliana (thale cress): AT1G55928, AT2G27280, AT2G27285
  Rattus norvegicus (rat): Nsrp1
  Danio rerio (zebrafish): nsrp1
  Oryza sativa japonica (Japanese rice): 4335927

References:
  Kim YD et al. NSrp70 is a novel nuclear speckle-related protein that modulates alternative pre-mRNA splicing in vivo. Nucleic Acids Res 39:4300-14 (2011) doi:10.1093/nar/gkq1267
